protein transport protein SEC39
KEGG ortholog K20475
Symbol: SEC39, DSL3

Functional classification:
  KEGG Orthology (KO) > Brite Hierarchies > Protein families: genetic information processing > Membrane trafficking
  Membrane trafficking > Endoplasmic reticulum (ER) - Golgi transport > Retrieval pathways > NRZ (DSL1) complex

Genes in model organisms:
  Saccharomyces cerevisiae (budding yeast): SEC39
  Schizosaccharomyces pombe (fission yeast): sec39

References:
  Kraynack BA et al. Dsl1p, Tip20p, and the novel Dsl3(Sec39) protein are required for the stability of the Q/t-SNARE complex at the endoplasmic reticulum in yeast. Mol Biol Cell 16:3963-77 (2005) doi:10.1091/mbc.E05-01-0056
